Methionine Metabolism in Escherichia coli IAI39
Subsystem of iECIAI39_1322, a genome-scale metabolic model of Escherichia coli IAI39. It holds 14 reactions and 13 genes.

1. S-adenosylhomocysteine nucleosidase (AHCYSNS), EC 3.2.2.9
   S-Adenosyl-L-homocysteine + H2O -> Adenine + S-Ribosyl-L-homocysteine  (cytosol)
   Genes: pfs
   Rhea 17806, 17808; KEGG R00194; MetaNetX MNXR95625

2. S-ribosylhomocysteine cleavage enzyme (RHCCE), EC 4.4.1.21
   S-Ribosyl-L-homocysteine -> 4,5-dihydroxy-2,3-pentanedione + L-Homocysteine  (cytosol)
   Genes: luxS
   Rhea 17754, 17753; KEGG R01291; MetaNetX MNXR104026

3. 4,5-dihydroxy-2,3-pentanedione cyclization (spontaneous) (DHPTDCs2)
   4,5-dihydroxy-2,3-pentanedione -> (2R,4S)-2-methyl-2,4-dihydroxydihydrofuran-3-one  (cytosol)
   Genes: none (spontaneous)
   Rhea 35157, 35158; MetaNetX MNXR97442

4. (2R,4S)-2-methyl-2,3,3,4-tetrahydroxytetrahydrofuran synthesis (spontaneous) (MTHTHFSs)
   H2O + (2R,4S)-2-methyl-2,4-dihydroxydihydrofuran-3-one -> (2R,4S)-2-methyl-2,3,3,4-tetrahydroxytetrahydrofuran  (cytosol)
   Genes: none (spontaneous)
   Rhea 35161, 35162; MetaNetX MNXR101756

5. 4,5-dihydroxy-2,3-pentanedione cyclization (spontaneous) (DHPTDCs)
   4,5-dihydroxy-2,3-pentanedione -> H2O + 4-hydroxy-5-methyl-3(2H)-furanone  (cytosol)
   Genes: none (spontaneous)
   MetaNetX MNXR97441

6. Methionine synthase (METS), EC 2.1.1.13
   5-Methyltetrahydrofolate + L-Homocysteine -> H+ + L-Methionine + 5,6,7,8-Tetrahydrofolate  (cytosol)
   Genes: metH or metE
   Rhea 11173, 11175; KEGG R00946; MetaNetX MNXR101481

7. Methionine adenosyltransferase (METAT), EC 2.5.1.6
   ATP + H2O + L-Methionine -> S-Adenosyl-L-methionine + Phosphate + Diphosphate  (cytosol)
   Genes: metK
   Rhea 21082, 21081; KEGG R00177; MetaNetX MNXR101407

8. Methionine oxidation (spontaneous) (METOX1s)
   Hydrogen peroxide + L-Methionine -> H2O + L-Methionine Sulfoxide  (cytosol)
   Genes: none (spontaneous)
   MetaNetX MNXR101479

9. L-methionine-S-oxide reductase (METSOXR1), EC 1.8.4.14, 1.8.4.13
   L-Methionine Sulfoxide + Reduced thioredoxin -> H2O + L-Methionine + Oxidized thioredoxin  (cytosol)
   Genes: (msrA and trxC) or (msrA and trxA)
   KEGG R02025; MetaNetX MNXR101484

10. Methionine oxidation 2 (spontaneous) (METOX2s)
   Hydrogen peroxide + L-Methionine -> H2O + L-methionine-R-sulfoxide  (cytosol)
   Genes: none (spontaneous)
   MetaNetX MNXR138590

11. L-methionine-R-sulfoxide reductase (METSOXR2), EC 1.8.4.14
   L-methionine-R-sulfoxide + Reduced thioredoxin -> H2O + L-Methionine + Oxidized thioredoxin  (cytosol)
   Genes: (msrB and trxC) or (msrB and trxA)
   KEGG R07608; MetaNetX MNXR138594

12. Homoserine O-succinyltransferase (HSST), EC 2.3.1.46
   L-Homoserine + Succinyl-CoA -> Coenzyme A + O-Succinyl-L-homoserine  (cytosol)
   Genes: metA
   Rhea 22010, 22011; KEGG R01777; MetaNetX MNXR100741

13. O-succinylhomoserine lyase (L-cysteine) (SHSL1), EC 2.5.1.48
   L-Cysteine + O-Succinyl-L-homoserine -> L-Cystathionine + H+ + Succinate  (cytosol)
   Genes: metB
   Rhea 20398, 20399; KEGG R03260; MetaNetX MNXR104380

14. Cystathionine b-lyase (CYSTL), EC 4.4.1.8
   L-Cystathionine + H2O -> L-Homocysteine + Ammonium + Pyruvate  (cytosol)
   Genes: malY or metC
   Rhea 13967, 13965; KEGG R01286; MetaNetX MNXR96469